Acetylindoxyl (cpd01547) in ModelSEED biochemistry

formula C10H8NO2, charge -1, mass 175.0; SMILES CC(=O)n1cc([O-])c2ccccc21; InChIKey NNJXIAOPPYUVAX-UHFFFAOYSA-M

Synonyms: 1-(3-hydroxy-1H-indol-1-yl)ethan-1-one; 1-[(3-hydroxy-1H-indol-1-yl)]ethanone; 1-acetyl-1H-indol-3-ol; N-acetylindoxyl; N-Acetylindoxyl

KEGG C02298; MetaCyc N-ACETYLINDOXYL; ChEBI 15363

Formed in:
- Indoxyl => Acetylindoxyl (rxn02757)
Consumed in:
- O2 + H+ + Acetylindoxyl => H2O + N-Acetylisatin (rxn02732, EC 1.7.3.2)